Unigenes predicted to be involved in the glycolysis pathway
Physiological and de novo transcriptome analysis of the fermentation mechanism of Cerasus sachalinensis roots in response to short-term waterlogging. Peng Zhang, et al. BMC Genomics. 2017;18:649. PMC5568329, F11

Unigenes predicted to be involved in the glycolysis pathway. Red indicates significantly increased expression compared with the control (CK); green indicates significantly decreased expression; yellow indicates proteins encoded by both up- and downregulated genes. a 3 h/CK; b 6 h/CK; c 24 h/CK; purple indicates no significantly changed
